Caption: Schematic overview of the canonical pathway of miRNA biogenesis.
Paper: Targeting micro-RNAs by natural products: a novel future therapeutic strategy to combat cancer. Abdullah M Alnuqaydan. Am J Transl Res. 2020;12(7):3531-3556. PMC7407688, F1
Pathway figure: The canonical pathway of miRNA biogenesis
